A biochemical reaction

Equation:
[SoxY protein]-S-disulfanyl-L-cysteine + 6 Ferricytochrome c + 3 H2O <=> [SoxY protein]-S-sulfosulfanyl-L-cysteine + 6 Ferrocytochrome c + 6 H+

Compounds:
- H2O (C00001, H2O)
- H+ (C00080, H)
- Ferricytochrome c (C00125, C42H44FeN8O8S2R4)
- Ferrocytochrome c (C00126, C42H44FeN8O8S2R4)
- [SoxY protein]-S-disulfanyl-L-cysteine (C21814, C3H5NOS3R2)
- [SoxY protein]-S-sulfosulfanyl-L-cysteine (C21815, C3H5NO4S3R2)

Substrate-product pairs:
- [SoxY protein]-S-disulfanyl-L-cysteine / [SoxY protein]-S-sulfosulfanyl-L-cysteine (RC03511)

This reaction is [SoxY protein]-S-disulfanyl-L-cysteine:cytochrome-c oxidoreductase.
KEGG reaction R11971

Enzymes:
- S-disulfanyl-L-cysteine oxidoreductase (EC 1.8.2.6)

Cross-references:
- RHEA: 16996
